erucylphospho-N,N,N-trimethylpropylammonium
Homo sapiens, Comparative Toxicogenomics Database, MeSH C472787

Erucylphospho-N,N,N-trimethylpropylammonium results in increased expression of mRNA:
- ABCC3, ABTB1, ACSS2, ADIRF, ADRB2, AGO2, AHNAK, AHNAK2, AIRE, AKAP12, AKAP17A, AKR1C2, AKR1C4, AKR1D1, ALPP, AMTN, ANG, ANGPTL4, ANO1, ANTXR2, ANXA2P1, ANXA3, AOC4P, ARFGAP3, ARHGEF2, ARHGEF4, ARID3B, ARL16, ASNS, ASS1, ASTN2-AS1, ATF3, ATF4, ATOSB, ATP2B4, ATP9A, AVPI1, AXIN1, CSRNP1, B4GALT5, BAIAP2L1, BAMBI, BCAR3, BCL2L1, BHLHE40, BIRC3, BLZF1, BMS1P1, BPGM, BTG1, C3orf52, CAP1P2, CAPRIN2, CASZ1, CATSPER2, CCBE1, CCNL1, CD55, CD68, CDAN1, CDCP1, CDK5R1, CDKN1A, XTBD1, CEBPB, CFAP418, CFAP74, CGB1, CGB5, CHIC2, CHMP1B, CHRNA5, CITED2, CITED4, CLCF1, CLDN12, CLIC4, CLIP2, CLK1, CLMP, COA8, COL7A1, CPXM1, CRCP, CREB1, CREBRF, CSF2, CSF2RA, CSNK1D, CSNK1E, CXCL8, CYSTM1, DAB2, DAPP1, DDIT3, DDX51, DEDD2, DENND2C, DGKA, DHRS7, DMC1, DNAJB2, DNAJB9, DSC2, DUSP1, DUSP10, DUSP19, DUSP5, DUSP6, DUXAP3, EDEM1, EFNA1, EHD1, EID2B, EIF1, EIF1B, EMP1, EPAS1, ERRFI1, ETS1, ETV5, EXO5, EZR, F3, FAM107B, ABRAXAS1, FAM20C, FAM43A, SACK1A, LRATD2, FCAR, FERMT1, FGD6, FKBP14, FKTN, FLNB, FMC1, FNBP4, FOSL1, FOXD1, FOXO3, FOXQ1, FRMD6, FTH1P8, FTLP2, FXYD5, GABARAPL1, GABPB2, GADD45A, GARS1 (PMID 29464035)
- GFPT1, GFPT2, GJB3, GJB5, GJC1, GLIPR1, GNA15, GOLGA6L6, GPSM1, GRB7, GRIPAP1, GSK3B, H1-0, H2AC18, HAPSTR1, HAS3, HBEGF, HBP1, HELZ2, HERPUD1, HES4, HGS, HMGA1, HMOX1, HNRNPDL, HNRNPU, HPCAL1, HSD17B7, HYPK, ID2, IER3, IFFO1, IL10, IL11, IL1A, IL1B, IL33R, IL1RN, IL24, INAVA, INIP, IRAK2, IRF6, IRF9, IRS2, ISG15, ISG20, ITGA2, ITGA3, ITGA5, ITGB4, ITPK1-AS1, ITPR3, JUN, JUNB, JUND, JUP, KCNH6, KCNK1, KCNK6, KDELR3, KIFC2, KLC3, KLF11, KLF13, KLF2, KLF4, KLF6, KLF9, KLHL21, KLHL24, KRT16, KRT16P1, KRT17, KRT17P3, KRT18P13, KRT18P31, KRT18P55, LAMA3, LAMB3, LAMC2, LARP1B, LARP6, LCP1, LILRB1, LIMA1, LINC00114, LINC00957, LINC01018, LINC01160, LMOD3, LRP10, LRRC37BP1, LRRC8A, LRRC8C, LRRFIP1, LTBP4, LYN, LYPD3, MAD1L1, MAFF, MAGT1, MALL, MANBA, MAP1LC3B, MCL1, MCM8, MCMDC2, METRNL, METTL21A, MGLL, MINDY1, MIR22HG, MMP1, MMP10, MMP3, MMP9, MOB3C, MT2A, MTND5P10, MTSS1, MXD1, MXD4, MYADM, N4BP2, NAGK, NBPF20, NDEL1, NDRG1, NET1, NFIL3, NFKBIA, NIBAN2, NIPA1, NLRP8, PNP, NPC1, NPIPB2, NT5E, NUMB, OAF, OASL, OCIAD1, ODC1, OPLAH, OSER1, OXSR1, P4HA2, PANX2, PCK2 (PMID 29464035)
- PDE4C, PDLIM7, PGM3, PHLDA1, PI4KA, PI4KAP2, PIGA, PIM1, PIM3, PINK1, PIP4K2B, PLAU, PLAUR, PLEC, PLEK2, PMAIP1, PNPT1, PODXL, POFUT1, PPA2, PPP1R15A, PPP1R18, PPP2R2C, PRDM1, PRELID3A, PRKCD, PRXL2C, PSME4, PTAFR, PTGS2, PTPN12, PTPRE, PYGB, QRFPR, RAB11FIP1, RAB11FIP5, RAC2, RALGDS, RAMP2-AS1, RAP1GAP, RESF1, RGCC, RGPD3, RGPD8, RHBDF1, RHOB, RHOC, RIMBP3, RIOK3, RN7SK, RNA18SN5, RNA28SN5, RNA5S9, RNF19B, RNF44, RNU1-1, RNU1-3, RNU1-4, RNU4-1, RNU4-2, RNU4ATAC, RNU6-1, RNU6-15P, RNVU1-18, RNY4, RPL10P13, RPL13AP20, RPL21P68, RPL7P22, RPPH1, RRAGC, RRAS, S100A11, S100A11P1, S100A16, S100A2, S100A6, SAT1, SCG5, SDC4, SDHAP1, SEC16A, SELENOS, SEMA3E, SERPINB1, SERPINB8, SERPINE1, SERTAD1, SH2D5, SH3BGRL3, SH3KBP1, SH3PXD2A, SHCBP1, SHROOM4, SLC16A3, SLC20A1, SLC25A51, SLC2A3P1, SLC38A1, SLC38A2, SLC44A4, SLC71A3P, SLC75A1, SMIM14, SMOX, SNORA80A, SNORD12C, SNORD3A, SNORD3C, SNORD3D, SNORD46, SOCS1, SOX9, SPAG9, SPATA2L, SPDYE8, SPHK1, SPIRE1, SPRR1A, SPRY2, SPRY4, SPSB3, SQSTM1, ST8SIA6-AS1, STC2, STK17B, STX1A, STX3, TGFA, TGFB1I1, TICAM1, TIMP1, TIPARP, TM4SF19, TMBIM1, TMC6, TMEM154, TMEM158, TMEM17, TMEM44, TNFAIP3, TNFRSF25, TNIP1, TPT1P4, TPT1P9, TRIB1, TRIB3, TRIM8, TSC22D1, TSC22D3 (PMID 29464035)
- TUBB2A, TXNRD1, TYMP, UBAP1, UBE2HP1, UBR4, UGCG, UGDH, ULK1, UPP1, USP36, VGF, VIM, VPS37B, WARS1, WASL, WDR45, WIPI1, WSB1, XBP1, XRCC2, YJU2B, YOD1, YPEL5, YRDC, ZBED2, ZBTB43, ZFAND2A, ZFAS1, ZFP36, ZFP36L1, ZFP36L2, ZNF14, ZNF165, ZNF394, ZNF430, ZNF483, ZNF486, ZNF549, ZNF598, ZNF652, ZNF682, ZNF69, ZNF738, ZSWIM8, ZYX (PMID 29464035)

Erucylphospho-N,N,N-trimethylpropylammonium results in decreased expression of mRNA:
- ABCE1, AIMP2, AKR7A2, ALDH7A1, ALG8, ANLN, ANXA8L1, APTX, ARHGAP23, ARHGAP27P1, ARHGDIB, ARV1, ASF1B, ASPM, ATAD2, ATP1B1, ATP5MC1, AURKA, AURKB, B3GNT6, BEX3, BIRC5, BRI3BP, BRIX1, BUB1, C1QBP, CALM3, CASP2, CAV1, CAV2, CCDC34, CCN1, CCNA2, CCNB1, CCNB2, CCND1, CCND3, CCNE1, CCNE2, CCNF, CDC25A, CDC45, CDCA3, CDCA4, CDCA5, CDCA7, CDCA8, CDK1, CDK2, CDK4, CDK6, CDKN3, HDHD5, CENPA, CENPF, CENPM, CENPS, CENPW, CENPX, CHCHD10, CKAP2L, CKLF, COMMD4, COQ3, COQ9, CPA4, CPSF4, CSE1L, CSTF2, CXXC5, CYB561A3, D2HGDH, DCTPP1, DEK, DERA, DHFRP2, DKC1, DLGAP5, DLK2, DLL1, DNMT1, DPYSL3, DSCC1, DTL, DTYMK, DUT, DYNLL1, E2F2, EEF1B2, EFEMP1, ETFB, EXO1, EXOSC9, FAM111A, FAM216A, SACK1D, CIAO2A, FBXO5, FEN1, FH, FJX1, FLVCR1-DT, FOXM1, FSAF1, FZD2, GALNT18, GATD3, GBP6, GCSH, GEMIN4, GEMIN6, GGCT, GGH, GINS2, GINS3, GLRX5, GMNN, GPSM2, GPX8, GRWD1, H2AX, H4C3, HACD2, HADH, HAT1, HENMT1, HIBCH, HJURP, HMBS, HMGB1P37, HMGB2, HMGN2, HMGN2P41, HMMR, HNRNPA0, HNRNPA1, HNRNPA2B1, HNRNPAB, HNRNPD, HNRNPM, HNRNPR, HSP90AA1, HSPE1, ICMT, ID3, IDH1, IMP3, IVNS1ABP, JPT1, KIF11 (PMID 29464035)
- KIF20A, KIF20B, KIF23, KIF2C, KIF4A, KIFC1, KPNA2, KRT13, LANCL2, LAPTM4B, LDHB, LFNG, LIAT1, LMNB2, LRR1, LSM4, LY6E, LYAR, LYPD1, MAD2L1, MAT2A, MCM10, MCM2, MCM3, MCM4, MCM5, MCM6, MCM7, MDH1, MELK, MRPL12, MRPL13, MRPL20, MRPL24, MRPL3, MRPL34, MRPL40, MRPS28, MSH6, MYH10, MYLIP, NAE1, NASP, NCAPD2, NCAPG, NDC80, NDUFB6, NEK2, NETO2, NME1, NMRAL1, NOL11, NSL1, NT5DC2, NUP37, NUSAP1, OIP5, ORC6, PAFAH1B1, PAFAH1B3, PAGR1, PAICS, PAQR4, PARP1, PBK, PCLAF, PCNA, PFN2, PGAM1, PGAM4, PHB1, PKM, PKMYT1, PLK4, PNPO, POLA2, POLE2, POLE3, POLR3K, PON2, POP5, PPT1, PRC1, PRDX2, PRDX3, PRIM1, PRMT6, PRPS1, PRSS23, PSMA2, PSMB4, PSME2, PSME3, PSPH, PSRC1, PTDSS1, PTTG1, PTTG3P, PXMP2, PYCARD, QDPR, RAD51AP1, RAD51C, RANBP1, RBBP4P1, RBM14, RCC1, RCN2, RDH16, RFC4, RFC5, RHNO1, RHOBTB3, RMI2, RNASEH2A, RNASET2, RNF26, RPA1, RPA3, RPL6, RPS15, RRM1, RRM2, RRS1, RTN4IP1, RUVBL1, SAPCD2, SCD, SCO1, SDHAF3, SEPHS1, SF3A3, SRSF1, SRSF3, SHMT1, SIGMAR1, SIVA1, SKA2, SKP2, SLC37A4, SLIRP, SMC4, SMIM30, SNCA, SNRNP25, SNRPF, SNU13, SOX2, SPC24, SPDL1 (PMID 29464035)
- SPR, SRSF2, STARD7, STAT1, STMN1, SUCLG1, SUPT16H, TACC3, TECR, TFDP1, ALYREF, TIMELESS, TIMM21, TK1, TMEM109, TMEM14A, TMEM177, TMEM203, TMEM97, TMPO, TNS3, TOMM40, TOP2A, TPX2, TRA2B, TRAP1, TRIM6, TRMT5, TTF2, TTK, TUBA1A, TUBAP2, TUBB, TUBB4B, TUBBP2, TYMS, TYMSOS, UBE2T, UBR7, UHRF1, UNG, USP5, VSNL1, WDR4, WNT10A, XRCC5, ZWINT (PMID 29464035)

Erucylphospho-N,N,N-trimethylpropylammonium results in decreased expression of protein:
- CCNA2, CCNB1, CCND1, CCND3, CCNE1, CCNE2, CDC25C, CDK1, CDK2, CDK4, CDK6, RB1 (PMID 29464035)

Erucylphospho-N,N,N-trimethylpropylammonium affects the expression of mRNA:
- CCNA1, PTMAP8 (PMID 29464035)

Erucylphospho-N,N,N-trimethylpropylammonium results in increased expression of protein:
- CDKN1A, CDKN1B (PMID 29464035)

Erucylphospho-N,N,N-trimethylpropylammonium results in increased degradation of protein:
- BCL2 (PMID 20177898)

Erucylphospho-N,N,N-trimethylpropylammonium results in decreased expression of:
- CCND3 (PMID 24987858)

Erucylphospho-N,N,N-trimethylpropylammonium results in increased expression of:
- CDKN1B (PMID 24987858)

Erucylphospho-N,N,N-trimethylpropylammonium results in decreased expression of protein modified form:
- RB1 (PMID 29464035)

Interactions in context:
- BCL2 protein results in decreased susceptibility to erucylphospho-N,N,N-trimethylpropylammonium (PMID 20177898)
- erucylphospho-N,N,N-trimethylpropylammonium results in increased cleavage of and results in increased activity of CASP3 protein (PMID 20177898)
- erucylphospho-N,N,N-trimethylpropylammonium results in increased cleavage of and results in increased activity of CASP8 protein (PMID 20177898)
- erucylphospho-N,N,N-trimethylpropylammonium results in increased cleavage of and results in increased activity of CASP9 protein (PMID 20177898)
- RB1 mutant form inhibits the reaction [erucylphospho-N,N,N-trimethylpropylammonium results in decreased expression of CCND3] (PMID 24987858)
- RB1 mutant form inhibits the reaction [erucylphospho-N,N,N-trimethylpropylammonium results in increased expression of CDKN1B] (PMID 24987858)
- RB1 protein results in increased susceptibility to erucylphospho-N,N,N-trimethylpropylammonium (PMID 24987858)

Effects on cell and tissue processes:
- erucylphospho-N,N,N-trimethylpropylammonium results in increased apoptotic process, in T-Lymphocytes, Cell Line, Tumor (PMID 24987858)
- erucylphospho-N,N,N-trimethylpropylammonium results in decreased cell population proliferation, in T-Lymphocytes, Cell Line, Tumor (PMID 24987858)
- RB1 mutant form inhibits the reaction [erucylphospho-N,N,N-trimethylpropylammonium results in decreased cell population proliferation], in T-Lymphocytes, Cell Line, Tumor (PMID 24987858)
- erucylphospho-N,N,N-trimethylpropylammonium results in increased negative regulation of cell population proliferation, in Mouth, Cell Line, Tumor (PMID 29464035)
- erucylphospho-N,N,N-trimethylpropylammonium results in increased negative regulation of G2/M transition of mitotic cell cycle, in Mouth, Cell Line, Tumor (PMID 29464035)
- erucylphospho-N,N,N-trimethylpropylammonium results in increased negative regulation of mitotic cell cycle, in T-Lymphocytes, Cell Line, Tumor (PMID 24987858)
- RB1 mutant form inhibits the reaction [erucylphospho-N,N,N-trimethylpropylammonium results in increased negative regulation of mitotic cell cycle], in T-Lymphocytes, Cell Line, Tumor (PMID 24987858)
